# USP37
Type: protein
Organism: Homo sapiens
Identifier: Q86T82
Protein name: Ubiquitin carboxyl-terminal hydrolase 37

Targets:
- USP37 down-regulates the activity of FZR1 by binding. PMID 21596315
- USP37 stabilizes CCNA2 by deubiquitination. PMID 21596315